Reaction: H2O + O2 + N1,N12-Diethylspermine <-> Unknown + H2O2 (SABIO-RK)

Mus musculus: N1-acetylpolyamine oxidase (EC 1.5.3.13), Paox (Q8C0L6). Source: Cloning, sequencing, and heterologous expression of the murine peroxisomal flavoprotein, N1-acetylated polyamine oxidase (PMID 12660232).
  - H2O + N1,N12-Diethylspermine + O2 => Unknown + H2O2; cofactor FAD; rate law Ping Pong; recombinant; pH 7.6, 30 °C; Km(N1,N12-Diethylspermine) 0.00015 ± 1e-05 M, kcat/Km(N1,N12-Diethylspermine) 2770 ± 130 M^-1 s^-1, kcat 0.415 ± 0.012 s^-1, concentration(unknown compound) 8e-05 to 0.00016 mg/ml, concentration(O2) 0.000237 M